Organism: Homo sapiens

Regulation collected from pathway and interaction resources:
LAG3 (Lymphocyte activation gene 3 protein) inhibits [this complex] [SIGNOR; PMID 35413245]

Target: CHEBI:166824+CHEBI:53000+HLA-DMB+HLA-DPA1
Identifier: complex of CHEBI:166824_CHEBI:53000_P20036_P28068